icosapentaenoate biosynthesis II (6-desaturase, mammals) (MetaCyc pathway)

7 reactions in ModelSEED biochemistry, ordered through shared intermediates.

1. PPi + AMP + alpha-Linolenoyl-CoA <=> ATP + CoA + Linolenate
  LINOLENOYL-RXN.c, rxn20045; EC 6.2.1.3; dG'0 3.2 +/- 1.6 kcal/mol (dGPredictor)
2. O2 + 2 H+ + alpha-Linolenoyl-CoA + 2 FERROCYTOCHROME-B5 <=> 2 H2O + Stearidonoyl-CoA + 2 FERRICYTOCHROME-B5
  alpha-linolenoyl-CoA delta6-desaturase, rxn45123
3. H+ + Malonyl-CoA + Stearidonoyl-CoA <=> CoA + CO2 + (8Z,11Z,14Z,17Z)-3-oxoicosa-8,11,14,17-tetraenoyl-CoA
  unnamed reaction, rxn47720
4. H+ + NADH-P-OR-NOP + (8Z,11Z,14Z,17Z)-3-oxoicosa-8,11,14,17-tetraenoyl-CoA <=> NAD-P-OR-NOP + (3R,8Z,11Z,14Z,17Z)-3-hydroxyicosa-8,11,14,17-tetraenoyl-CoA
  unnamed reaction, rxn46098
5. (3R,8Z,11Z,14Z,17Z)-3-hydroxyicosa-8,11,14,17-tetraenoyl-CoA <=> H2O + (2E,8Z,11Z,14Z,17Z)-icosa-2,8,11,14,17-pentaenoyl-CoA
  unnamed reaction, rxn47260; dG'0 0.6 +/- 0.4 kcal/mol (eQuilibrator)
6. Donor-H2 + (2E,8Z,11Z,14Z,17Z)-icosa-2,8,11,14,17-pentaenoyl-CoA <=> (8Z,11Z,14Z,17Z)-Icosatetraenoyl-CoA + Acceptor
  unnamed reaction, rxn42282
7. O2 + 2 H+ + (8Z,11Z,14Z,17Z)-Icosatetraenoyl-CoA + 2 FERROCYTOCHROME-B5 <=> 2 H2O + eicosapentaenoyl CoA + 2 FERRICYTOCHROME-B5
  eicosatetraenoyl-CoA delta5 desaturase, rxn47257

Classes: Icosapentaenoate Biosynthesis; Polyunsaturated Fatty Acid Biosynthesis; Unsaturated Fatty Acid Biosynthesis; Fatty Acid Biosynthesis; Fatty Acid and Lipid Biosynthesis